MNXR194330: reaction in the MetaNetX namespace

Reaction: (6R)-5,10-methylene-5,6,7,8-tetrahydrofolate (MNXM1102150) + UMP (MNXM1104823) + H(+) (MNXM1) + NADPH (MNXM738702) = (6S)-5,6,7,8-tetrahydrofolate (MNXM1103936) + NADP(+) (MNXM5) + 5-methyl-UMP (MNXM87343)
Mass and charge balanced.

The same reaction in each source database:
- Rhea 64884: (6R)-5,10-methylene-5,6,7,8-tetrahydrofolate + UMP + NADPH + H(+) = 5-methyl-UMP + (6S)-5,6,7,8-tetrahydrofolate + NADP(+)
